Apoptosis regulator Bcl-2 (BCL2, UniProt P10415)

Organism: Homo sapiens

Function:
Suppresses apoptosis in a variety of cell systems including factor-dependent lymphohematopoietic and neural cells. Regulates cell death by controlling the mitochondrial membrane permeability. Appears to function in a feedback loop system with caspases. Inhibits caspase activity either by preventing the release of cytochrome c from the mitochondria and/or by binding to the apoptosis-activating factor (APAF-1). May attenuate inflammation by impairing NLRP1-inflammasome activation, hence CASP1 activation and IL1B release (PubMed:17418785).

Reactions it takes part in:
Apoptosis regulator Bcl-2 => Major prion protein (PRNP)

Regulation:
Apoptosis regulator Bcl-2 inhibits (-) Apoptotic protease-activating factor 1
Apoptosis regulator BAX inhibits (-) Apoptosis regulator Bcl-2
Apoptosis regulator Bcl-2 activates (+) Apoptosis regulator Bcl-2